sema6a (ZFIN:ZDB-GENE-030131-8004)
Organism: Danio rerio
Type: Gene Ontology causal activity model

Annotated activities:
- sema6a acts causally upstream of or within optic vesicle formation [genetic interaction: PMID 24917502]